Ortholog: tight adherence protein D
KEGG ortholog K27079
Symbol: tadD

[Pathways]
- Two-component system (map02020)

[Functional classification]
- KEGG Orthology (KO) > Brite Hierarchies > Protein families: signaling and cellular processes > Secretion system
- Secretion system > Type II secretion system > Tight adherence (Tad) export apparatus

[Genes in model organisms]
- Pseudomonas aeruginosa PAO1: tadD

[Cross-references]
- COG: COG5010

[References]
- Bernard CS et al. Organization and PprB-dependent control of the Pseudomonas aeruginosa tad Locus, involved in Flp pilus biology. J Bacteriol 191:1961-73 (2009) doi:10.1128/JB.01330-08
